# Adult Hodgkin Lymphoma
Organism: Homo sapiens
Source: DisGeNet, disease

Members (11):
CFLAR, CSF3, GATA3, GSTP1, IFNA2, MTHFD2, NFKBIA, PTPN1, REL, TNFRSF8, UGT1A1